Polyketide biosynthesis in Streptomyces orinoci (Streptoverticillium orinoci)

Class: Polyketide biosynthesis

Member: Spectinabilin polyketide synthase system protein NorA, gene norA, UniProt B4ER92, EC 2.3.1.290
  4-nitrobenzoyl-CoA + 6 (S)-methylmalonyl-CoA + malonyl-CoA + 6 NADPH + 12 H(+) => demethyldeoxyspectinabilin + 7 CO2 + 6 NADP(+) + 8 CoA + 5 H2O [RHEA:58944] PMID:17763486
  Cofactors: pantetheine 4'-phosphate
  Evidence for the pathway: curator inference (PMID:17763486)
Member: Spectinabilin polyketide synthase system protein NorA', gene norA', UniProt B4ER95, EC 2.3.1.290
  4-nitrobenzoyl-CoA + 6 (S)-methylmalonyl-CoA + malonyl-CoA + 6 NADPH + 12 H(+) => demethyldeoxyspectinabilin + 7 CO2 + 6 NADP(+) + 8 CoA + 5 H2O [RHEA:58944] PMID:17763486
  Cofactors: pantetheine 4'-phosphate
  Function: Component of a type I modular polyketide synthase (PKS) that generates the backbone of the antibiotic spectinabilin (also known as neoaureothin), a nitroaryl-substituted polyketide metabolite (PubMed:17763486). This PKS system accepts the unusual starter unit 4-nitrobenzoyl-CoA and extends it by 6 molecules of (S)-methylmalonyl-CoA and a single molecule of malonyl-CoA (PubMed:17763486).
  Evidence for the pathway: curator inference (PMID:17763486)
Member: Spectinabilin polyketide synthase system protein NorB, gene norB, UniProt B4ER96, EC 2.3.1.290
  4-nitrobenzoyl-CoA + 6 (S)-methylmalonyl-CoA + malonyl-CoA + 6 NADPH + 12 H(+) => demethyldeoxyspectinabilin + 7 CO2 + 6 NADP(+) + 8 CoA + 5 H2O [RHEA:58944] PMID:17763486
  Cofactors: pantetheine 4'-phosphate
  Evidence for the pathway: curator inference (PMID:17763486)
Member: Spectinabilin polyketide synthase system protein NorC, gene norC, UniProt B4ER97, EC 2.3.1.290
  4-nitrobenzoyl-CoA + 6 (S)-methylmalonyl-CoA + malonyl-CoA + 6 NADPH + 12 H(+) => demethyldeoxyspectinabilin + 7 CO2 + 6 NADP(+) + 8 CoA + 5 H2O [RHEA:58944] PMID:17763486
  Cofactors: pantetheine 4'-phosphate
  Function: Component of a type I modular polyketide synthase (PKS) that generates the backbone of the antibiotic spectinabilin (also known as neoaureothin), a nitroaryl-substituted polyketide metabolite (PubMed:17763486). This PKS system accepts the unusual starter unit 4-nitrobenzoyl-CoA and extends it by 6 molecules of (S)-methylmalonyl-CoA and a single molecule of malonyl-CoA (PubMed:17763486).
  Evidence for the pathway: curator inference (PMID:17763486)
